Organisms with evidence: Arabidopsis thaliana
Source: PlantCyc 17.0

Reactions in order:
1. H+ + 2 pyruvate => (S)-2-acetolactate + CO2 (EC 2.2.1.6)
   enzyme: acetolactate synthase [Arabidopsis thaliana], encoded by AT3G48560; evidence: PMID 7767237, 16594052. Note: Acetolactate synthase is the first common enzyme in the biosynthetic pathways of branched-chain amino acids leucine, isoleucine and valine. It is feedback inhibited by the end products leucine, isoleucine and valine. The enzyme is also the target of three classes of herbicides. Point mutations of the enzyme have been isolated and the plants were shown to be herbicide resistant. The sequence of the enzyme is highly conserved in bacteria, yeast and higher plants. The Arabidopsis protein sequence has a chloroplast transit peptide.
2. (S)-2-acetolactate + NADPH + H+ => (2R)-2,3-dihydroxy-3-methylbutanoate + NADP+ (EC 1.1.1.86)
   no enzyme is linked to this step in the database
3. (2R)-2,3-dihydroxy-3-methylbutanoate => 3-methyl-2-oxobutanoate + H2O (EC 4.2.1.9)
   no enzyme is linked to this step in the database
4. L-glutamate + 3-methyl-2-oxobutanoate <=> L-valine + 2-oxoglutarate (EC 2.6.1.42)
   enzyme: branched-chain-amino-acid transaminase [Arabidopsis thaliana], encoded by Atbact-5 (AT5G65780); located in chloroplast; evidence: PMID 12068099. Note: Atbcat-2 (AT1G10070), Atbcat-3 (AT3G49680) and Atbcat-5 (AT5G65780) each encodes a chloroplast branched-chain amino acid aminotransferase. They can complement the yeast leu/iso-leu/val auxotrophy mutant. The location of the enzymes in chloroplast suggested their roles in branched-chain amino acid biosynthesis.
   enzyme: branched-chain amino acid aminotransferase [Arabidopsis thaliana], encoded by Atbcat-2 (AT1G10070); located in chloroplast; evidence: PMID 12068099. Note: Atbcat-2 (AT1G10070), Atbcat-3 (AT3G49680) and Atbcat-5 (AT5G65780) each encodes a chloroplast branched-chain amino acid aminotransferase. They can complement the yeast leu/iso-leu/val auxotrophy mutant. The location of the enzymes in chloroplast suggested their roles in branched-chain amino acid biosynthesis.
   enzyme: branched chain amino acid transaminase [Hordeum vulgare], gene not recorded; inhibited by (3S)-3-methyl-2-oxopentanoate, 4-methyl-2-oxopentanoate, 3-methyl-2-oxobutanoate
   enzyme: branched-chain amino acid aminotransferase [Arabidopsis thaliana], encoded by Atbcat-3 (AT3G49680); located in chloroplast; evidence: PMID 18162591, 12068099. Note: Atbcat-2 (AT1G10070), Atbcat-3 (AT3G49680) and Atbcat-5 (AT5G65780) each encodes a chloroplast branched-chain amino acid aminotransferase. They can complement the yeast leu/iso-leu/val auxotrophy mutant. The location of the enzymes in chloroplast suggested their roles in branched-chain amino acid biosynthesis.
   enzyme: branched-chain amino acid aminotransferase [Arabidopsis thaliana], encoded by Atbcat-1 (AT1G10060); located in mitochondrion; evidence: PMID 15821880, 12068099. Note: Atbcat-1 (AT1G10060) encodes a mitochondrial branched-chain amino acid aminotransferase. It can complement the yeast leu/iso-leu/val auxotrophy mutant. The location of the enzyme in mitochondria suggested its role in branched-chain amino acid degradation. In-vitro assay of purified recombinant Atbcat-1 indicated the enzyme is capable degrade all three branched-chain amino acids. It has highest substrate affinity towards isoleucine, followed by leucine then valine.
5. L-threonine => (Z)-2-aminobutenoate + H2O
   no enzyme is linked to this step in the database
6. (Z)-2-aminobutenoate => 2-iminobutanoate (spontaneous)
7. 2-iminobutanoate + H2O => 2-oxobutanoate + ammonium (EC 3.5.99.10; spontaneous)
   follows step 5
8. H+ + pyruvate + 2-oxobutanoate => (S)-2-aceto-2-hydroxybutanoate + CO2 (EC 2.2.1.6)
   enzyme: acetolactate synthase [Arabidopsis thaliana], encoded by AT3G48560; evidence: PMID 7767237, 16594052. Note: Acetolactate synthase is the first common enzyme in the biosynthetic pathways of branched-chain amino acids leucine, isoleucine and valine. It is feedback inhibited by the end products leucine, isoleucine and valine. The enzyme is also the target of three classes of herbicides. Point mutations of the enzyme have been isolated and the plants were shown to be herbicide resistant. The sequence of the enzyme is highly conserved in bacteria, yeast and higher plants. The Arabidopsis protein sequence has a chloroplast transit peptide.
   follows step 5
9. H+ + (S)-2-aceto-2-hydroxybutanoate + NADPH => (R)-2,3-dihydroxy-3-methylpentanoate + NADP+ (EC 1.1.1.86)
   no enzyme is linked to this step in the database
10. (R)-2,3-dihydroxy-3-methylpentanoate => (3S)-3-methyl-2-oxopentanoate + H2O (EC 4.2.1.9)
   no enzyme is linked to this step in the database
11. L-glutamate + (3S)-3-methyl-2-oxopentanoate <=> L-isoleucine + 2-oxoglutarate (EC 2.6.1.42)
   enzyme: branched-chain-amino-acid transaminase [Arabidopsis thaliana], encoded by Atbact-5 (AT5G65780); located in chloroplast; evidence: PMID 12068099. Note: Atbcat-2 (AT1G10070), Atbcat-3 (AT3G49680) and Atbcat-5 (AT5G65780) each encodes a chloroplast branched-chain amino acid aminotransferase. They can complement the yeast leu/iso-leu/val auxotrophy mutant. The location of the enzymes in chloroplast suggested their roles in branched-chain amino acid biosynthesis.
   enzyme: branched-chain amino acid aminotransferase [Arabidopsis thaliana], encoded by Atbcat-2 (AT1G10070); located in chloroplast; evidence: PMID 12068099. Note: Atbcat-2 (AT1G10070), Atbcat-3 (AT3G49680) and Atbcat-5 (AT5G65780) each encodes a chloroplast branched-chain amino acid aminotransferase. They can complement the yeast leu/iso-leu/val auxotrophy mutant. The location of the enzymes in chloroplast suggested their roles in branched-chain amino acid biosynthesis.
   enzyme: branched-chain amino acid aminotransferase [Arabidopsis thaliana], encoded by Atbcat-3 (AT3G49680); located in chloroplast; evidence: PMID 18162591, 12068099. Note: Atbcat-2 (AT1G10070), Atbcat-3 (AT3G49680) and Atbcat-5 (AT5G65780) each encodes a chloroplast branched-chain amino acid aminotransferase. They can complement the yeast leu/iso-leu/val auxotrophy mutant. The location of the enzymes in chloroplast suggested their roles in branched-chain amino acid biosynthesis.
   enzyme: branched-chain amino acid aminotransferase [Arabidopsis thaliana], encoded by Atbcat-1 (AT1G10060); located in mitochondrion; evidence: PMID 15821880, 12068099. Note: Atbcat-1 (AT1G10060) encodes a mitochondrial branched-chain amino acid aminotransferase. It can complement the yeast leu/iso-leu/val auxotrophy mutant. The location of the enzyme in mitochondria suggested its role in branched-chain amino acid degradation. In-vitro assay of purified recombinant Atbcat-1 indicated the enzyme is capable degrade all three branched-chain amino acids. It has highest substrate affinity towards isoleucine, followed by leucine then valine.

Genes (5): AT3G48560, Atbact-5, Atbcat-2, Atbcat-3, Atbcat-1

This is the pathway superpathway of isoleucine and valine biosynthesis

Identifier: ILE-VAL-PWY
Pathway class: Amino acid families
Sub-pathways: L-valine biosynthesis; L-isoleucine biosynthesis I (from threonine)
References: PMID 12228340
